2 Selenohomocysteine <=> Selenohomocystine
KEGG reaction R04943

## Equation
2 Selenohomocysteine <=> Selenohomocystine

## Compounds
  Selenohomocysteine (C05698, C4H9NO2Se)
  Selenohomocystine (C05707, C8H16N2O4Se2)

## Substrate-product pairs
  Selenohomocysteine / Selenohomocystine (RC01242)

## Comment
  oxidoreduction
